MNXR186648: 3-(aryl)acrylate reductase

Reaction: (E)-4-coumarate (MNXM1370019) + a reduced electron-transfer flavoprotein (MNXM2229) = phloretate (MNXM4778) + an oxidized electron-transfer flavoprotein (MNXM53428)
Not balanced or not checked.
Compounds:
- (E)-4-coumarate (MNXM1370019; chebi:12876), C9H7O3, charge -1, SMILES O=C([O-])/C=C/C1=CC=C(O)C=C1
- a reduced electron-transfer flavoprotein (MNXM2229; metacycM:ETF-Reduced), C13H13N4O2*, charge 0, SMILES [*]CN1C2=C(C=C(C)C(C)=C2)NC2=C1NC(=O)NC2=O
- phloretate (MNXM4778; chebi:16331), C9H9O3, charge -1, SMILES O=C([O-])CCC1=CC=C(O)C=C1
- an oxidized electron-transfer flavoprotein (MNXM53428; metacycM:ETF-Oxidized), C13H10N4O2*, charge -1, SMILES [*]CN1C2=CC(C)=C(C)C=C2N=C2C(=O)[N-]C(=O)N=C21
EC numbers: 1.3.8.15 (3-(aryl)acrylate reductase)

The same reaction in each source database:
- MetaCyc RXN-19888: phloretate + an oxidized electron-transfer flavoprotein + H+ <= 4-coumarate + a reduced electron-transfer flavoprotein
- ModelSEED rxn46031: H+ + Phloretate + ETF-Oxidized = 4-Coumarate + ETF-Reduced
